siderophore biosynthesis in Escherichia coli 536
Subsystem of iECP_1309, a genome-scale metabolic model of Escherichia coli 536. It holds 1 reaction and 1 gene.

reaction | equation | compartment | EC | gene rule | PMID
Salicylate synthase | Isochorismate => Pyruvate + Salicylate | cytosol | 4.2.99.21 | ECP_1937 | -